MNXR147771: UDP-N-acetyl-D-glucosamine:poly(ribitol-phosphate) N-acetyl-D-glucosaminyltransferase

Reaction: UDP + N-Acetyl-D-glucosaminyl-poly(ribitol phosphate) = UDP-N-acetyl-alpha-D-glucosamine + (Ribitol phosphate)n
Not balanced or not checked.
EC numbers: 2.4.1.70 (poly(ribitol-phosphate) alpha-N-acetylglucosaminyltransferase)

The same reaction in each source database:
- ModelSEED rxn06226 (UDP-N-acetyl-D-glucosamine:poly(ribitol-phosphate) N-acetyl-D-glucosaminyltransferase; N-acetyl-D-glucosaminyltransferase; R02717; UDP acetylglucosamine-poly(ribitol phosphate) acetylglucosaminyltransferase; UDP-N-acetyl-D-glucosamine:poly(ribitol-phosphate); poly(ribitol-phosphate) N-acetylglucosaminyltransferase; uridine diphosphoacetylglucosamine-poly(ribitol phosphate) acetylglucosaminyltransferase): UDP-N-acetylglucosamine + (Ribitol phosphate)n = UDP + N-Acetyl-D-glucosaminyl-poly(ribitol phosphate)
